Aneuploidy
Organism: Homo sapiens
Source: DisGeNet, disease

Members (5):
1. AURKA, CKAP5, KIF11, TLX1, TRIP13